Relations of Homo sapiens ZFAT in Comparative Toxicogenomics Database, through Pathway Commons
Gene-to-gene relations here were derived automatically, often by joining two papers through a shared chemical. They need not mean that one gene acts on the other.

ZFAT has its expression controlled by PPARA [PMID 19710929].
ZFAT has its state changed by AQP7 [PMID 11972053, 32406909]; AQP9 [PMID 11972053, 19341753, 32406909]; AS3MT [PMID 28537708, 32406909]; CTSL [PMID 23968587, 32406909]; GSTO1 [PMID 16930657, 32406909]; PNP [PMID 12928150, 19248796, 32406909]; SLCO1B1 [PMID 16479312, 32406909].
ZFAT is affected by (+)-catechin [PMID 24763279]; (-)-epigallocatechin 3-gallate [PMID 22079256]; 4,4'-sulfonyldiphenol [PMID 31601247]; Arsenic [PMID 25304211]; CGP 52608 [PMID 28238834]; N(alpha)-methyl-L-tryptophan [PMID 31054353]; acrolein [PMID 32699268]; aflatoxin B1 [PMID 27153756, 30157460]; alpha-pinene [PMID 32699268]; aristolochic acid A [PMID 33212167]; arsenite(3-) [PMID 32406909]; benzo[a]pyrene [PMID 20064835, 26238291, 27901495]; benzo[a]pyrene diol epoxide I [PMID 26238291]; bisphenol A [PMID 31601247]; cisplatin [PMID 27392435]; cyclosporin A [PMID 27989131]; dicrotophos [PMID 28302478]; doxorubicin [PMID 29803840]; fulvestrant [PMID 31601247]; ozone [PMID 32699268]; pentanal [PMID 26079696]; pirinixic acid [PMID 19710929]; potassium chromate [PMID 22079256]; sunitinib [PMID 31533062]; trichostatin A [PMID 28542535].
ZFAT is affected by urethane [PMID 28818685]; valproic acid [PMID 29154799]; volatile organic compound [PMID 32699268].
ZFAT is in a complex with G3BP1; RORA.